Reaction: Malonyl-ACP methyl ester + carboxyacetyl-[acyl-carrier protein] = 3-Ketoglutaryl-ACP methyl ester + CO2 + acyl carrier protein
Not balanced or not checked.

The same reaction in each source database:
- BiGG: Acyl carrier protein + CO2 CO2 + 3-Ketoglutaryl-ACP methyl ester = H+ + Malonyl-[acyl-carrier protein] + Malonyl-ACP methyl ester

Names: Malonyl-ACP methyl ester C-acyltransferase decarboxylating

Source identifiers: BiGG MALACPD
MetaNetX MNXR159535
